Bacillus subtilis 168: enzymatic reactions outside pathways, EC 3.5

Source: BsubCyc

Reactions:
- H2O + a penicillin <=> 6-aminopenicillanate + a carboxylate + H+ (EC 3.5.1.11; PENICILLIN-AMIDASE-RXN)
   enzyme: penicillin amidohydrolase, encoded by yxeI (BSU39540); evidence: experimental, PMID 21978958
- 5,10-methenyl-tetrahydropteroyl-[γ-Glu](n) + H2O <=> an N10-formyltetrahydrofolate + H+ (EC 3.5.4.9; RXN-6282)
   enzyme: methylenetetrahydrofolate dehydrogenase; methenyltetrahydrofolate cyclohydrolase, encoded by folD (BSU24310)
- L-canavanine + H2O <=> H+ + L-canaline + urea (EC 3.5.3.1; RXN-34)
   enzyme: arginase, encoded by argI (BSU40320)
- a [protein] N-terminal-formyl-L-methionine + H2O => an N-terminal L-methionyl-[protein] + formate (EC 3.5.1.88; 3.5.1.88-RXN)
   enzyme: formylmethionine deformylase A, encoded by defB (BSU14560); inhibited by actinonin; evidence: experimental, PMID 11429456
   enzyme: polypeptide deformylase, encoded by defA (BSU15720); inhibited by actinonin; evidence: experimental, PMID 11429456, 10395747, 10758004
- H2O + a β-lactam <=> a substituted β-amino acid (EC 3.5.2.6; BETA-LACTAMASE-RXN)
   enzyme: exported beta-lactamase, encoded by ybxI (BSU02090)
   enzyme: beta-lactamase precursor, encoded by penP (BSU18800)
- H2O + N-acetyl-D-galactosamine 6-phosphate <=> acetate + D-galactosamine 6-phosphate (EC 3.5.1.25; 3.5.1.80-RXN)
   enzyme: N-acetylglucosamine-6-phosphate deacetylase, encoded by nagA (BSU35010)
- H+ + dCMP + H2O <=> ammonium + dUMP (EC 3.5.4.12; DCMP-DEAMINASE-RXN)
   enzyme: putative enzyme associated to DNA transport (competence), encoded by comEB (BSU25580)
- H2O + thiamin <=> H+ + 4-methyl-5-(β-hydroxyethyl)thiazole + hydroxymethylpyrimidine (EC 3.5.99.2; THIAMINASE-RXN)
   enzyme: thiamin amidohydrolase, encoded by tenA (BSU11650); evidence: experimental, PMID 17618314
- H+ + an adenosine34 in [tRNAArg2] + H2O <=> an inosine34 in [tRNAArg2] + ammonium (EC 3.5.4; RXN0-1081)
   enzyme: tRNA specific adenosine deaminase, encoded by tadA (BSU00180)
- a peptidoglycan + H2O <=> N-acetylmuramate + a peptide (EC 3.5.1.28; 3.5.1.28-RXN)
   enzyme: N-acetylmuramoyl-L-alanine amidase, encoded by cwlD (BSU01530), cwlH (BSU25710), cwlC (BSU17410)
   enzyme: putative N-acetylmuramoyl-L-alanine amidase, encoded by yqiI (BSU24190)
   enzyme: bacteriophage SPbeta N-acetylmuramoyl-L-alanine amidase, encoded by blyA (BSU21410)
   enzyme: putative N-acetylmuramoyl-L-alanine amidase, family 3, encoded by yrvJ (BSU27580)
   enzyme: bacteriophage PBSX N-acetylmuramoyl-L-alanine amidase, encoded by xlyA (BSU12810)
   enzyme: N-acetylmuramoyl-L-alanine amidase; skin element, encoded by cwlA (BSU25900)
   enzyme: N-acetylmuramoyl-L-alanine amidase (major autolysin), encoded by lytC (BSU35620)
   enzyme: N-acetylmuramoyl-L-alanine amidase; bacteriophage PBSX protein, encoded by xlyB (BSU12460)
